Fosgemcitabine palabenamide (USAN/INN)
KEGG drug D12387

Properties
- Formula: C25H27F2N4O8P
- Exact mass: 580.1535
- Mol weight: 580.47

Efficacy
- Antineoplastic, Antimetabolite

Targets
- RRM1

Pathways of the targets
- Purine metabolism (hsa00230)
- Pyrimidine metabolism (hsa00240)
- Drug metabolism - other enzymes (hsa00983)
- Nucleotide metabolism (hsa01232)

Class
- Antineoplastic
- DG02018  Antimetabolite
- DG01958  Nucleic acid derivative, antineoplastic
- DG01439  Arabinofuranosyl type antineoplastic

Classification
- Drug groups > Antineoplastic > DG02018  Antimetabolite > DG01958  Nucleic acid derivative, antineoplastic > DG01439  Arabinofuranosyl type antineoplastic
- Target-based classification of drugs > Enzymes > Oxidoreductases (EC1) > Ribonucleoside-diphosphate reductase > RRM1

Comment
- Treatment of advanced biliary tract cancer
- Active form of prodrug: Gemcitabine

Cross-references
- CAS: 1562406-27-2
- PubChem: 497620800
